SALL2 (spalt like transcription factor 2)
Homo sapiens, CollecTRI

Content: signed transcription factor to target gene interactions collected from curated and text-mined resources

Activated targets (2):
- CDKN1A (cyclin dependent kinase inhibitor 1A): ExTRI, NTNU curated; PMID 15082782, 19131967, 21362508
- TP53 (tumor protein p53): ExTRI, GEREDB; PMID 15082782, 24040083

Targets with no sign in the literature, counted as activated by default (4):
- ABL1 (ABL proto-oncogene 1, non-receptor tyrosine kinase): ExTRI; PMID 11734654
- BAX (BCL2 associated X, apoptosis regulator): ExTRI; PMID 21362508
- LARGE1 (LARGE xylosyl- and glucuronyltransferase 1): ExTRI; PMID 11734654
- SALL2 (spalt like transcription factor 2): ExTRI; PMID 21228219, 24040083
